Pathway: tetrahydrofolate interconversion
Organism: Xylella fastidiosa (strain M12)

Class: One-carbon metabolism

Member: Serine hydroxymethyltransferase, gene glyA (Xfasm12_1912), UniProt B0U4K9, EC 2.1.2.1
  (6R)-5,10-methylene-5,6,7,8-tetrahydrofolate + glycine + H2O = (6S)-5,6,7,8-tetrahydrofolate + L-serine [RHEA:15481]
  Cofactors: pyridoxal 5'-phosphate
  Location: Cytoplasm
  Function: Catalyzes the reversible interconversion of serine and glycine with tetrahydrofolate (THF) serving as the one-carbon carrier. This reaction serves as the major source of one-carbon groups required for the biosynthesis of purines, thymidylate, methionine, and other important biomolecules. Also exhibits THF-independent aldolase activity toward beta-hydroxyamino acids, producing glycine and aldehydes, via a retro-aldol mechanism.
  Evidence for the pathway: by sequence model
